A human gene variant entry

Variations:
* mutations; OmimVar: 300651

Networks:
* WNT signaling (nt06505)

Diseases:
* Focal dermal hypoplasia (H00949)

The variant described above: PORCN mutation
KEGG variant 64840v1, Homo sapiens
Type: Loss of function
Gene: PORCN  protein-serine O-palmitoleoyltransferase porcupine isoform D

References:
* Guasto A and Cormier-Daire V. Signaling Pathways in Bone Development and Their Related Skeletal Dysplasia. Int J Mol Sci 22:4321 (2021) doi:10.3390/ijms22094321
